Automatic matches of the figure's words to Homo sapiens gene names (unchecked): ATR, CDK4, PCNA, RAE1, CDK2

Caption: Schematic representation of the interactions between the control of the cell cycle and the expression of specific ligands for activating NK receptors in various pathologies. Cell-cycle actors are in squares and DNA damage pathway in triangles. The modulation of activating NK ligands expression in cancers or viral infections is indicated in gray. CDK, cyclin-dependent kinase; Rb, retinoblastoma tumor suppressor gene; ATM, ataxia-telangiectasia-mutated; ATR, ataxia, and rad3 related; PCNA, proliferating cell nuclear antigens.
Paper: The Modulation of the Cell-Cycle: A Sentinel to Alert the NK Cells of Dangers. Florence Baychelier, et al. Front Immunol. 2013;4:325. PMC3791614, Figure 1
Pathway figure: The interactions between the control of the cell cycle and the expression of specific ligands for activating NK receptors in various pathologies
